Relations of Homo sapiens LINC02692 in Comparative Toxicogenomics Database, through Pathway Commons

LINC02692 is affected by benzo[a]pyrene [PMID 30157460].